Caption: Dysregulation of the urea cycle and the tricarboxylic acid (TCA) cycle might be involved in the pathological progression of coronavirus disease 2019 (COVID-19). An overview of metabolites closely related to the urea cycle and TCA cycle. Boxplots show levels of these metabolites in the discovery and validation samples at different stages. Metabolomics pathway analysis in both the discovery cohort and the validation cohort identified the urea cycle and the TCA cycle as the top two pathways affected in patients with COVID-19. ns: nonsignificant. *: p<0.05, **: p<0.01, ***: p<0.001.
Paper: Metabolomic analyses reveal new stage-specific features of COVID-19. Hongling Jia, et al. Eur Respir J. 2022 Feb;59(2):2100284. PMC8311281, F3
Pathway figure: Metabolomic analyses reveal new stage-specific features of COVID-19
